# 5-Acetamidopentanoate
KEGG compound C03087

Properties:
  Formula: C7H13NO3
  Exact mass: 159.0895
  Mol weight: 159.18

Reactions:
  5-Acetamidopentanoate + H2O <=> Acetate + 5-Aminopentanoate (R02276, EC 3.5.1.63)
  5-Acetamidopentanoate + NADH + H+ + CO2 <=> 6-Acetamido-2-oxohexanoate + NAD+ + H2O (R04142, EC 1.2.4.-)

Pathways:
  Lysine degradation (map00310)
  Metabolic pathways (map01100)

Classification:
  Lipids > FA  Fatty acyls > FA00 Other Fatty Acyls

Cross-references:
  PubChem: 5985
  ChEBI: 2024
  LIPIDMAPS: LMFA01030987
  J-GLOBAL: J2.366.333C
